Caption: Functional enrichment analysis of the 2,397 intersected differential genes. (A) Relevant pathway enriched of 2,397 intersected differential genes in KEGG pathway. (B) Intersected differential genes enriched in the neurotrophin signaling pathway. Red star: different methylation genes.
Paper: Genome-Wide DNA Methylation Analysis Reveals Epigenetic Pattern of SH2B1 in Chinese Monozygotic Twins Discordant for Autism Spectrum Disorder. Shuang Liang, et al. Front Neurosci. 2019;13:712. PMC6660254, F2
Pathway figure: Functional enrichment analysis of the 2,397 intersected differential genes
